Carbon core metabolism

Organism: Bacillus subtilis 168
Source: SubtiWiki functional category

Genes and their functions:
- cggR (BSU_33950): transcriptional regulator
   product: central glycolytic genes regulator
   reaction: transcription repression of the glycolytic gapA operon
   effectors: fructose-1,6-bisphosphate [PMID 38842936, 29923648, 12622823] and dihydroxyacetone-P [PMID 38842936], glucose-6-P and fructose-6-P [PMID 18554327] act as inducer and result in release of cggR from the DNA
   localization: cytoplasma [PMID 20572937]
- eno (BSU_33900): enzyme in glycolysis/ gluconeogenesis
   product: enolase
   EC: 4.2.1.11
   reaction: (2R)-2-phosphoglycerate => H2O + PEP (according to UniProt)
   cofactors: Mg2+
   effectors: Inhibited by EDTA [PMID 25885]
   kinetics: reversible Michaelis-Menten [PMID 25885]
   modification: phosphorylation on Thr-141 AND Ser-259 AND Tyr-281 AND Ser-325 [PMID 17218307, 16493705, 17726680]
   localization: cytoplasm [PMID 16479537, 27708634]; membrane associated [PMID 18763711]; aggregates at the cel poles of some cells [PMID 29439991]; exported, this requires a long, unbent helix (from A108 to L126) [PMID 15003462, 21856851]
- fbaA (BSU_37120): enzyme in glycolysis/ gluconeogenesis
   product: fructose-1,6-bisphosphate aldolase
   EC: 4.1.2.13
   reaction: D-fructose-1,6-bisphosphate => D-glyceraldehyde-3-P + dihydroxyacetone-P (according to UniProt)
   cofactors: Zn2+ (Metalloenzyme)
   effectors: Inhibited by 2-oxoglutarate, oxaloacetate and pyruvate [PMID 24624] [PMID 15125960]; Activated by NH4+ [PMID 15125960]
   modification: phosphorylation on Thr-212 and Thr-234 [PMID 17218307]
- gapA (BSU_33940): catabolic enzyme in glycolysis
   product: glyceraldehyde-3-phosphate dehydrogenase
   EC: 1.2.1.12
   reaction: D-glyceraldehyde-3-P + NAD+ + phosphate => 1,3-bisphosphoglycerate + H+ + NADH (according to UniProt); This reaction is part of glycolysis
   cofactors: NAD+ (does not accept NADP+) [PMID 10799476]
   kinetics: Michaelis-Menten [PMID 10799476]
   modification: phosphorylated on Arg-199 [PMID 31221751, 22517742]; Phosphorylation on (Ser-148 OR Ser-151 OR Thr-153 OR Thr-154) PubMed1, PubMed2; Reversible thiol modifications after exposure to toxic quinones [PMID 18673455]; Cys152-Cys156 form intramolecular disulfide in response to disulfide stress (diamide, NaOCl-stress) [PMID 21749987]
   localization: cytoplasm (Homogeneous) [PMID 16479537] [PMID 14600241]; loosely membrane associated [PMID 18763711]
- glcT (BSU_13880): control of glucose uptake
   product: transcriptional antiterminator of the ptsG-ptsH-ptsI operon
   reaction: transcription antiterminator , RNA-binding protein, binds the ptsG RAT sequence
   modification: phosphorylation (His104)
- mgsA (BSU_22480): bypass of glycolysis
   product: methylglyoxal synthase
   EC: 4.2.3.3
   reaction: dihydroxyacetone phosphate => methylglyoxal + phosphate (according to UniProt)
   effectors: non-phosphorylated crh interacts with mgsA to inhibit its activity [PMID 29514981, 21992469]
- pfkA (BSU_29190): catabolic enzyme in glycolysis
   product: 6-phosphofructokinase
   EC: 2.7.1.11
   reaction: ATP + β-D-fructose-6-P => ADP + β-D-fructose-1,6-bisphosphate + H+ (according to UniProt)
   cofactors: Mg2+
   effectors: Inhibited by citrate, PEP (Hill Coefficient 3) and Ca2+ (competes with Mg2+) in B. licheniformes [PMID 4269800].; Inhibited by ATP (competitively) and fructose-6-P (non-competitively) in G. stearothermophillus [PMID 8136379]; Activated by GDP and ADP in lower concentrations (1 mM); above that inhibition, competing with the ATP for the binding site (in G. stearothermophillus) [PMID 7873536]; Activated by NH4+ [PMID 7873536]
   kinetics: Allosteric Regulation (Reversible) [PMID 4269800]
   modification: phosphorylated on Arg-233 [PMID 22517742]
   localization: cytoplasm (homogeneous) [PMID 29439991, 16479537, 27708634]
- pgi (BSU_31350): enzyme in glycolysis / gluconeogenesis
   product: glucose-6-phosphate isomerase
   EC: 5.3.1.9
   reaction: aldehydo-D-glucose-6-P => keto-D-fructose-6-P (according to UniProt)
   effectors: competitively inhibited by 6-phosphogluconate (in B.caldotenax, B.stearothermophilus) [PMID 7400125]
   modification: phosphorylation on Thr-39 [PMID 17218307]; phosphorylated on Arg-5 [PMID 31221751]
   localization: cytoplasm (homogeneously distributed throughout the cell) [PMID 24825009]
- pgk (BSU_33930): enzyme in glycolysis/ gluconeogenesis
   product: phosphoglycerate kinase
   EC: 2.7.2.3
   reaction: 3-phosphoglycerate + ATP => 1,3-bisphosphoglycerate + ADP (according to UniProt)
   cofactors: Mg2 or Mn2 [PMID 7154941]
   effectors: Inhibited by Co2 , NDP and NMP [PMID 7154941]
   kinetics: Two Substrate Reversible Michaelis-Menten [PMID 7154941]
   modification: phosphorylation on Ser-183 AND Thr-299 [PMID 17218307], [PMID 17726680]
- pgm (BSU_33910): enzyme in glycolysis / gluconeogenesis
   product: 2,3-bisphosphoglycerate-independent phosphoglycerate mutase
   EC: 5.4.2.1
   reaction: (2R)-2-phosphoglycerate => 3-phosphoglycerate (according to UniProt)
   cofactors: Mn2+
   effectors: Inhibited by diverse divalent heavy-metal ions, EDTA and 2,3-butanedione [PMID 33963]; 2,3-Diphosphoglycerate has NO role on this enzyme regulation [PMID 33963]
   kinetics: Reversible Michaelis-Menten [PMID 33963]
   modification: phosphorylation on Ser-62 [PMID 17218307], [PMID 17726680]
   localization: Cytoplasm (Homogeneous) [PMID 16479537]
- ptsG (BSU_13890): glucose transport and phosphorylation, control of glcT activity
   product: glucose permease, trigger enzyme
   EC: 2.7.1.69
   reaction: transport and phosphorylation of glucose, receives a phosphate from HPr]] at the IIA domain (His-620), the phosphate group is then transferred to the IIB domain (Cys-461) an finally to the incoming glucose. In the absence of glucose, PtsG phosphorylates and thereby inactivates the transcriptional antiterminator glcT.; D-glucose + Nπ-phospho-L-histidyl-[protein] => D-glucose-6-P + L-histidyl-[protein] (according to UniProt)
   modification: transient  phosphorylation (HPr]]-dependent) on His-620, then internal phosphotransfer from His-620 to Cys-461
   localization: membrane protein [PMID 18763711]
- pyk (BSU_29180): catabolic enzyme in glycolysis, control of DNA replication
   product: pyruvate kinase
   EC: 2.7.1.40
   reaction: ADP + PEP → ATP + pyruvate [PMID 39998177]; GDP + PEP → GTP + pyruvate [PMID 39998177]; UDP + PEP → UTP + pyruvate [PMID 39998177]; CDP + PEP → CTP + pyruvate [PMID 39998177]; The reaction is irreversible under physiological conditions
   cofactors: Mg2+, K+
   effectors: activated by PEP (Hill Coefficient 1,8) [PMID 4623707] [PMID 3711058]; allosterically activated by AMP, this requires the extra C-terminal domain [PMID 39873491, 3711058]; activation by r5p and ADP, this requires the extra C-terminal domain [PMID 39873491, 3711058]; inhibition by ADP and fructose-1,6-bisphosphate in high concentrations; and ATP, this requires the extra C-terminal domain [PMID 39873491, 3711058]
   modification: phosphorylation on Ser36 [PMID 17218307], [PMID 16493705], phosphorylation on Ser536 or Ser546 [PMID 17726680], please note that the Ser is not on position 536 but rather at 538
   localization: cytoplasm [PMID 16479537]
- tpi (BSU_33920): enzyme in glycolysis/ gluconeogenesis
   product: triosephosphate isomerase
   EC: 5.3.1.1
   reaction: D-glyceraldehyde-3-P => dihydroxyacetone-P (according to UniProt)
   effectors: inhibited by 2-phosphoglycolate (in B. stearothermophilus) [PMID 8580851]
   modification: phosphorylation on Ser-213 [PMID 17218307]
   localization: cytoplasm (homogeneously distributed throughout the cell) [PMID 24825009, 16479537]
- ccpN (BSU_25250): repressor of genes involved in gluconeogenesis (gapB, pckA) and of sr1
   product: transcriptional regulator (CcpN family)
   reaction: transcription repression of the gapB, pckA, and sr1 genes in the presence of glucose [PMID 2548995]
   effectors: yqfL (negative effector of CcpN activity) [PMID 15720552]; ATP enhances CcpN-dependent repression, ADP counteracts the repressing activity of CcpN [PMID 18511073]
- eno (BSU_33900): enzyme in glycolysis/ gluconeogenesis
   product: enolase
   EC: 4.2.1.11
   reaction: (2R)-2-phosphoglycerate => H2O + PEP (according to UniProt)
   cofactors: Mg2+
   effectors: Inhibited by EDTA [PMID 25885]
   kinetics: reversible Michaelis-Menten [PMID 25885]
   modification: phosphorylation on Thr-141 AND Ser-259 AND Tyr-281 AND Ser-325 [PMID 17218307, 16493705, 17726680]
   localization: cytoplasm [PMID 16479537, 27708634]; membrane associated [PMID 18763711]; aggregates at the cel poles of some cells [PMID 29439991]; exported, this requires a long, unbent helix (from A108 to L126) [PMID 15003462, 21856851]
- fbaA (BSU_37120): enzyme in glycolysis/ gluconeogenesis
   product: fructose-1,6-bisphosphate aldolase
   EC: 4.1.2.13
   reaction: D-fructose-1,6-bisphosphate => D-glyceraldehyde-3-P + dihydroxyacetone-P (according to UniProt)
   cofactors: Zn2+ (Metalloenzyme)
   effectors: Inhibited by 2-oxoglutarate, oxaloacetate and pyruvate [PMID 24624] [PMID 15125960]; Activated by NH4+ [PMID 15125960]
   modification: phosphorylation on Thr-212 and Thr-234 [PMID 17218307]
- fbp (BSU_40190): gluconeogenesis
   product: fructose-1,6-bisphosphatase
   EC: 3.1.3.11
   reaction: β-D-fructose 1,6-bisphosphate + H2O => β-D-fructose 6-phosphate + phosphate (according to UniProt)
- gapB (BSU_29020): anabolic enzyme in gluconeogenesis
   product: glyceraldehyde-3-phosphate dehydrogenase 2
   EC: 1.2.1.59
   reaction: D-glyceraldehyde3-P + NADP+ + phosphate => 1,3-bisphosphoglycerate + H+ + NADPH(according to UniProt); This reaction is part of the gluconeogenesis
   cofactors: NADP+ (preferentially) and NAD+ [PMID 10799476]
   kinetics: Michaelis-Menten [PMID 10799476]
   localization: Cytoplasm (Homogeneous) [PMID 16479537]
- glpX (BSU_37090): gluconeogenesis
   product: class II fructose-1,6-bisphosphatase
   EC: 3.1.3.11
   reaction: β-D-fructose 1,6-bisphosphate + H2O => β-D-fructose 6-phosphate + phosphate (according to UniProt)
   kinetics: K(M) for FBP: 20 M  [PMID 19270101]
- pckA (BSU_30560): synthesis of phosphoenolpyruvate
   product: phosphoenolpyruvate carboxykinase
   EC: 4.1.1.49
   reaction: ATP + oxaloacetate => ADP + CO2 + phosphoenolpyruvate (according to UniProt)
   localization: cytoplasm (according to Swiss-Prot),  cytoplasm
- pgi (BSU_31350): enzyme in glycolysis / gluconeogenesis
   product: glucose-6-phosphate isomerase
   EC: 5.3.1.9
   reaction: aldehydo-D-glucose-6-P => keto-D-fructose-6-P (according to UniProt)
   effectors: competitively inhibited by 6-phosphogluconate (in B.caldotenax, B.stearothermophilus) [PMID 7400125]
   modification: phosphorylation on Thr-39 [PMID 17218307]; phosphorylated on Arg-5 [PMID 31221751]
   localization: cytoplasm (homogeneously distributed throughout the cell) [PMID 24825009]
- pgk (BSU_33930): enzyme in glycolysis/ gluconeogenesis
   product: phosphoglycerate kinase
   EC: 2.7.2.3
   reaction: 3-phosphoglycerate + ATP => 1,3-bisphosphoglycerate + ADP (according to UniProt)
   cofactors: Mg2 or Mn2 [PMID 7154941]
   effectors: Inhibited by Co2 , NDP and NMP [PMID 7154941]
   kinetics: Two Substrate Reversible Michaelis-Menten [PMID 7154941]
   modification: phosphorylation on Ser-183 AND Thr-299 [PMID 17218307], [PMID 17726680]
- pgm (BSU_33910): enzyme in glycolysis / gluconeogenesis
   product: 2,3-bisphosphoglycerate-independent phosphoglycerate mutase
   EC: 5.4.2.1
   reaction: (2R)-2-phosphoglycerate => 3-phosphoglycerate (according to UniProt)
   cofactors: Mn2+
   effectors: Inhibited by diverse divalent heavy-metal ions, EDTA and 2,3-butanedione [PMID 33963]; 2,3-Diphosphoglycerate has NO role on this enzyme regulation [PMID 33963]
   kinetics: Reversible Michaelis-Menten [PMID 33963]
   modification: phosphorylation on Ser-62 [PMID 17218307], [PMID 17726680]
   localization: Cytoplasm (Homogeneous) [PMID 16479537]
- tpi (BSU_33920): enzyme in glycolysis/ gluconeogenesis
   product: triosephosphate isomerase
   EC: 5.3.1.1
   reaction: D-glyceraldehyde-3-P => dihydroxyacetone-P (according to UniProt)
   effectors: inhibited by 2-phosphoglycolate (in B. stearothermophilus) [PMID 8580851]
   modification: phosphorylation on Ser-213 [PMID 17218307]
   localization: cytoplasm (homogeneously distributed throughout the cell) [PMID 24825009, 16479537]
- yqfL (BSU_25240): inhibits ccpN activity
   product: modulator of ccpN activity
   EC: 2.7.-.-
   reaction: negative effector of ccpN activity [PMID 15720552]; ADP + Nτ-phospho-L-histidyl/L-threonyl-[pyruvate, phosphate dikinase] => AMP + H+ + Nτ-phospho-L-histidyl/O-phospho-L-threonyl-[pyruvate, phosphate dikinase] (according to UniProt); H+ + Nτ-phospho-L-histidyl/O-phospho-L-threonyl-[pyruvate, phosphate dikinase] + phosphate => diphosphate + Nτ-phospho-L-histidyl/L-threonyl-[pyruvate, phosphate dikinase] (according to UniProt)
- gndA (BSU_23860): pentose phosphate pathway
   product: NADP-dependent phosphogluconate dehydrogenase
   EC: 1.1.1.44
   reaction: 6-phospho-D-gluconate + NADP+ => CO2 + D-ribulose 5-phosphate + NADPH (according to UniProt)
   effectors: inhibited by 4-phosphoerythronate (results from oxidation of erythrose-4-phosphate) [PMID 30948730]
   kinetics: Reversible reaction [PMID 15231785]
   modification: phosphorylation on (Thr-15 OR Thr-17) [PMID 17218307]
- rpeA (BSU_15790): pentose phosphate pathway
   product: ribulose 5-phosphate 3-epimerase
   EC: 5.1.3.1
   reaction: D-ribulose 5-phosphate => D-xylulose 5-phosphate (according to UniProt)
- tkt (BSU_17890): pentose phosphate pathway
   product: transketolase
   EC: 2.2.1.1
   reaction: D-glyceraldehyde 3-phosphate + D-sedoheptulose 7-phosphate => aldehydo-D-ribose 5-phosphate + D-xylulose 5-phosphate (according to UniProt)
   cofactors: TPP [PMID 35988322]
   modification: phosphorylated on ser/ thr/ tyr [PMID 16493705]
- ykgB (BSU_13010): pentose phosphate pathway
   product: 6-phosphogluconolactonase
   EC: 3.1.1.31
   reaction: 6-phosphogluconolactone - 6-phosphogluconate (pentose phosphate pathway) [PMID 22960854]
- ywjH (BSU_37110): pentose phosphate pathway
   product: transaldolase
   EC: 2.2.1.2
   reaction: D-glyceraldehyde 3-phosphate + D-sedoheptulose 7-phosphate => -D-fructose 6-phosphate + D-erythrose 4-phosphate (according to UniProt)
   modification: phosphorylation on Ser-39 [PMID 17218307, 16493705, 17726680], in vitro phosphorylated by prkC [PMID 20389117]
   localization: cytoplasm (according to Swiss-Prot)
- ywlF (BSU_36920): pentose phosphate pathway
   product: ribose-5-phosphate isomerase
   EC: 5.3.1.-
   effectors: Inhibited by 6-phosphogluconate and AMP [PMID 7144591]; Inhibited by divalent ions such as Ag2+, Mg2+, Co2+ and Zn2+ [PMID 956158]; Activated by EDTA and 2-mercaptoethanol [PMID 7144591]
   kinetics: Reversible Mass Action Kinetics [PMID 956158] [PMID 7144591]
- zwf (BSU_23850): initiation of the pentose phosphate pathway
   product: glucose 6-phosphate dehydrogenase
   EC: 1.1.1.49
   reaction: D-glucose-6-P + NADP+ => D-glucono-1,5-lactone 6-P + H+ + NADPH (according to UniProt)
   cofactors: Mg2+, Mn2+, Ca2+
   effectors: NAD+, NADP+ and NADPH affect the enzyme kinetic [PMID 6292660]
- ccpC (BSU_14140): regulation of tricarboxylic acid branch of the TCA cycle
   product: transcriptional repressor (LysR family)
- citB (BSU_18000): TCA cycle
   product: aconitase, trigger enzyme
   EC: 4.2.1.3
   reaction: citrate => isocitrate (according to UniProt); 3-hydroxybutane-1,2,3-tricarboxylate => 2-methyl-cis-aconitate + H2O (according to UniProt); Binding to iron responsive elements (IRE RNA) in the absence of the FeS cluster [PMID 23354745, 10468622]; 2-methylaconitate => 2-methyl-isocitrate in the methylcitric acid cycle [PMID 28956599]
   cofactors: FeS cluster [PMID 29292548]
- citG (BSU_33040): TCA cycle
   product: fumarate hydratase
   EC: 4.2.1.2
   reaction: (S)-malate => fumarate + H2O (according to UniProt)
   localization: forms discrete foci in the cytoplasm [PMID 29140245]; colocalizes with DNA upon DNA damage (MMS treatment) [PMID 29140245]
- citZ (BSU_29140): TCA cycle
   product: citrate synthase II
   EC: 2.3.3.1
   reaction: acetyl-CoA + H2O + oxaloacetate => citrate + CoA + H+ (according to UniProt)
   effectors: Inhibited by acetyl-CoA, 2-oxoglutarate and NADH [PMID 4211224] FEBS Letters; Inhibited by citrate and CoA (competitively against acetyl-CoA and non-competitively against oxaloacetate) [PMID 4211224]; Inhibited by ATP competitively in B. subtilis strain 168 and HS 1A17 [PMID 4980242] [PMID 4211224]; In B. subtilis strain HS 2A2, ATP inhibits a non-competitive fashion [PMID 4211224]; Activated by AMP [PMID 4211224]
   modification: phosphorylation on Ser-284 [PMID 17218307]
   localization: cytoplasm (homogeneously distributed throughout the cell) [PMID 24825009]
- icd (BSU_29130): TCA cycle
   product: isocitrate dehydrogenase
   EC: 1.1.1.42
   reaction: isocitrate + NADP+ => 2-oxoglutarate + CO2 + NADPH (according to UniProt)
   cofactors: Mg2+, Mn2+, NADP+
   effectors: Inhibited by glyoxylate, oxaloacetate and oxalomalate [PMID 4147570]
   modification: phosphorylated on Arg-180 [PMID 22517742]; phosphorylated [PMID 17726680], [PMID 16493705]; in vitro phosphorylated by prkC on Thr-138, Thr-147, and Thr-396 [PMID 20389117]
- mdh (BSU_29120): TCA cycle
   product: malate dehydrogenase
   EC: 1.1.1.37
   reaction: (S)-malate + NAD+ => H+ + NADH + oxaloacetate (according to UniProt)
   cofactors: NAD+
   effectors: Inhibited by Mg2+, Ca2+, Zn2+, Ag2+ and Hg2+ [PMID 14284712] [PMID 922015]; Inhibited by oxaloacetate (above 1mM) and malate (above 7,7mM) [PMID 14284712]
   modification: phosphorylated on Arg-156 [PMID 22517742]; phosphorylation on Ser-149 [PMID 17218307]
   localization: cytoplasm (according to UniProt); membrane associated [PMID 18763711]
- odhA (BSU_19370): TCA cycle
   product: 2-oxoglutarate dehydrogenase (E1 subunit)
   EC: 1.2.4.2
   reaction: 2-oxoglutarate + [dihydrolipoyllysine-residue succinyltransferase]-(R)-N6-lipoyl-L-lysine + H+ => [dihydrolipoyllysine-residue succinyltransferase]-(R)-N6-(S8-succinyldihydrolipoyl)-L-lysine + CO2 (according to UniProt)
   cofactors: TPP [PMID 35988322]
   modification: phosphorylated on Arg-66 and Arg-621 [PMID 22517742]
   localization: cytoplasm (according to UniProt)
- odhB (BSU_19360): TCA cycle
   product: 2-oxoglutarate dehydrogenase complex
   EC: 2.3.1.61
   reaction: (R)-N6-dihydrolipoyl-L-lysyl-[2-oxoglutarate dehydrogenase complex component E2] + succinyl-CoA => (R)-N6-(S8-succinyldihydrolipoyl)-L-lysyl-[2-oxoglutarate dehydrogenase complex component E2] + CoA (according to UniProt)
   cofactors: lipoic acid (on Lys-42), can be removed by srtN [PMID 28900027]
   modification: phosphorylated on several Arg residues [PMID 24263382]
   localization: membrane associated [PMID 18763711]
- pdhA (BSU_14580): links glycolysis and TCA cycle
   product: pyruvate dehydrogenase (E1 alpha subunit)
   EC: 1.2.4.1
   reaction: [dihydrolipoyllysine-residue acetyltransferase]-(R)-N6-lipoyl-L-lysine + H+ + pyruvate => [dihydrolipoyllysine-residue acetyltransferase]-(R)-N6-(S8-acetyldihydrolipoyl)-L-lysine + CO2 (according to UniProt)
   cofactors: TPP [PMID 35988322]
   effectors: Inhibited thiamine 2-thiothiazolone diphosphate and NADH [PMID 6414463]; Low sensibility to NADPH; inhibited upon interaction with pdhI [PMID 36815589]
   kinetics: Michaelis-Menten [PMID 6414463]
   localization: colocalizes with the nucleoid (depending on the availability of pyruvate) [PMID 24825009]
- pdhB (BSU_14590): links glycolysis and TCA cycle
   product: pyruvate dehydrogenase (E1 beta subunit)
   EC: 1.2.4.1
   reaction: [dihydrolipoyllysine-residue acetyltransferase]-(R)-N6-lipoyl-L-lysine + H+ + pyruvate => [dihydrolipoyllysine-residue acetyltransferase]-(R)-N6-(S8-acetyldihydrolipoyl)-L-lysine + CO2 (according to UniProt)
   effectors: Inhibited thiamine 2-thiothiazolone diphosphate and NADH [PMID 6414463]; Low sensibility to NADPH; inhibited upon interaction with pdhI [PMID 36815589]
   kinetics: Michaelis-Menten [PMID 6414463]
   modification: phosphorylation on (Ser-302 OR Ser-306) [PMID 17218307]
   localization: membrane associated [PMID 18763711]
- pdhC (BSU_14600): links glycolysis and TCA cycle
   product: pyruvate dehydrogenase (dihydrolipoamide acetyltransferase E2 subunit)
   EC: 2.3.1.12
   reaction: (R)-N6-dihydrolipoyl-L-lysyl-[protein] + acetyl-CoA => (R)-N6-(S8-acetyldihydrolipoyl)-L-lysyl-[protein] + CoA (according to UniProt)
   cofactors: lipoic acid (on Lys-43), can probably be removed by srtN [PMID 28900027]
   effectors: Inhibited by thiamine 2-thiothiazolone diphosphate and NADH [PMID 6414463]; Low sensibility to NADPH
   kinetics: Michaelis-Menten [PMID 6414463]
   modification: phosphorylated (Ser/Thr/Tyr) [PMID 17726680]
   localization: membrane associated [PMID 18763711]; cytoplasm (homogeneously distributed throughout the cell) [PMID 24825009]
- pdhD (BSU_14610): links glycolysis and TCA cycle, enzyme in TCA cycle
   product: dihydrolipoamide dehydrogenase E3 subunit of both pyruvate dehydrogenase and 2-oxoglutarate dehydrogenase complexes
   EC: 1.8.1.4
   reaction: Protein N6-(dihydrolipoyl)lysine + NAD+ => protein N6-(lipoyl)lysine + NADH2 (according to UniProt)
   cofactors: FAD (according to UniProt)
   effectors: Inhibited thiamine 2-thiothiazolone diphosphate and NADH [PMID 6414463]; Low sensibility to NADPH [PMID 6414463]
   kinetics: Michaelis-Menten [PMID 6414463]
   modification: phosphorylated (Ser/Thr/Tyr) [PMID 17726680]
   localization: cytoplasm (according to UniProt)
- pdhI (BSU_18060): control of pyruvate dehydrogenase activity
   product: inhibitor of pyruvate dehydrogenase
   reaction: binds to pdhA and pdhB to inhibit pyruvate dehydrogenase activity [PMID 36815589]
- pycA (BSU_14860): replenishment of the oxaloacetate pool
   product: pyruvate carboxylase
   reaction: ATP + hydrogencarbonate + pyruvate => ADP + H+ + oxaloacetate + phosphate (according to UniProt)
   cofactors: biotin [PMID 24816803]
   effectors: allosteric activation by acetyl-CoA [PMID 22120519, 4146915]; feedback inhibition by aspartate [PMID 35130724]; Apo-darB stimulates pycA activity (by increasing Vmax of the reaction) [PMID 35130724]
   kinetics: Km for pyruvate (in the presence of acetyl-CoA): 0.23 mM [PMID 35130724]; Vmax 42.7 U/ mg of protein (in the absence of darB) [PMID 35130724]; Vmax 87.9 U/ mg of protein (in the presence of darB) [PMID 35130724]; Interactions; interaction with apo-darB under conditions of potassium starvation activates pycA [PMID 35130724]; the C-terminal part of pycA is required for the interaction with darB [PMID 35130724]
   localization: membrane associated [PMID 18763711]; cytoplasm (homogeneously distributed throughout the cell) [PMID 24825009]
- sdhA (BSU_28440): TCA cycle
   product: succinate dehydrogenase (flavoprotein subunit)
   reaction: menaquinone + succinate => menaquinol + fumarate [PMID 38287013]; menaquinone + malate => menaquinol + enol-oxaloacetate (minor side reaction) [PMID 38287013]
   cofactors: FAD (according to UniProt)
   effectors: Inhibited by 2-(n-Heptyl)-4-hydroxy-quinoline N-oxide [PMID 3910107]; Inhibited by enroll-oxaloacetate [PMID 38287013]; Activated by Cytochrome b558 [PMID 6799760]
   modification: phosphorylated [PMID 16493705], [PMID 17726680]
   localization: attached to the membrane [PMID 18763711]
- sdhB (BSU_28430): TCA cycle
   product: succinate dehydrogenase (iron-sulfur protein)
   reaction: quinone + succinate => quinol + fumarate (according to UniProt)
   cofactors: Fe-S cluster [PMID 29292548]
   effectors: Inhibited by 2-(n-Heptyl)-4-hydroxy-quinoline N-oxide [PMID 3910107]; Activated by Cytochrome b558 [PMID 6799760]
   localization: attached to the membrane [PMID 18763711]
- sdhC (BSU_28450): TCA cycle
   product: succinate dehydrogenase (cytochrome b558 subunit)
   cofactors: 2 protoheme IX molecules (heme bH and heme b558) [PMID 40053489, 1324713]
   effectors: Inhibited by 2-(n-Heptyl)-4-hydroxy-quinoline N-oxide [PMID 3910107]; Activated by Cytochrome b558 [PMID 6799760]
   localization: membrane protein [PMID 18763711]
- sucC (BSU_16090): TCA cycle
   product: succinyl-CoA synthetase (beta subunit)
   EC: 6.2.1.5
   reaction: ATP + CoA + succinate => ADP + phosphate + succinyl-CoA (according to UniProt)
   effectors: Inhibited by 2-oxoglutarate, ATP and NADH FEBS Letters; GTP is not accepted by the enzyme FEBS Letters
   kinetics: Reversible Michaelis-Menten FEBS Letters
   modification: phosphorylation on Ser-220 [PMID 17218307]
- sucD (BSU_16100): TCA cycle
   product: succinyl-CoA synthetase (alpha subunit)
   EC: 6.2.1.5
   reaction: ATP + CoA + succinate => ADP + phosphate + succinyl-CoA (according to UniProt)
   effectors: Inhibited by 2-oxoglutarate, ATP and NADH FEBS Letters; GTP is not accepted by the enzyme FEBS Letters
   kinetics: Reversible Michaelis-Menten FEBS Letters
   modification: phosphorylation on (Ser-19 OR Thr-20) [PMID 17218307]
- ackA (BSU_29470): overflow metabolism
   product: acetate kinase
   EC: 2.7.2.1
   reaction: acetate + ATP => acetyl phosphate + ADP (according to UniProt)
   localization: cytoplasm (according to Swiss-Prot)
- alsD (BSU_36000): overflow metabolism
   product: acetolactate decarboxylase
   EC: 4.1.1.5
   reaction: (2S)-2-acetolactate + H+ => (R)-acetoin + CO2 (according to UniProt)
   modification: phosphorylated on ser/ thr/ tyr [PMID 16493705], in vitro phosphorylated by prkC on Ser-88 [PMID 20389117]
- alsR (BSU_36020): regulation of acetoin synthesis (alsS-alsD)
   product: transcriptional activator (LysR family)
   reaction: binds the promoter region of the alsS-alsD operon in the presence of acetate, activates transcription [PMID 30039521]
   effectors: acetate (2 molecules per molecule of AlsR) acts as co-factor that triggers activity [PMID 30039521]
- alsS (BSU_36010): overflow metabolism
   product: acetolactate synthase
   EC: 2.2.1.6
   reaction: H+ + 2 pyruvate => (2S)-2-acetolactate + CO2 (according to UniProt)
   cofactors: Mg2 [PMID 25393087]; TPP [PMID 25393087]; FAD (according to UniProt)
- bdhA (BSU_06240): overflow metabolism, fermentation
   product: acetoine/ butanediol dehydrogenase
   EC: 1.1.1.76
   reaction: formation of butanediol from acetoin [PMID 18820069]; (R,R)-butane-2,3-diol + NAD+ => (R)-acetoin + H+ + NADH (according to UniProt)
   cofactors: NAD+ (according to UniProt)
   modification: phosphorylated on Arg-13 [PMID 22517742]
- lctP (BSU_03060): lactate excretion
   product: L-lactate permease
   localization: cell membrane (according to UniProt)
- ldh (BSU_03050): overflow metabolism, fermentation
   product: L-lactate dehydrogenase
   EC: 1.1.1.27
   reaction: (S)-lactate + NAD+ => H+ + NADH + pyruvate (according to UniProt)
   modification: phosphorylation on Tyr-224 [PMID 17218307]
   localization: cytoplasm (according to Swiss-Prot)
- pta (BSU_37660): overflow metabolism
   product: phosphotransacetylase
   EC: 2.3.1.8
   reaction: acetyl-CoA + phosphate => acetyl phosphate + CoA (according to UniProt)
   modification: phosphorylation on (Ser-123 OR Thr-128 OR Ser-129) [PMID 17218307]
   localization: cytoplasm (according to Swiss-Prot)
- rex (BSU_05970): regulation of fermentation and anaerobic respiration
   product: transcriptional repressor
   effectors: NADH (indication of low oxygen concentration) releases Rex from DNA [PMID 18485070], Rex has a very high affinity for NADH
   localization: cytoplasm (according to Swiss-Prot)

Parent categories: Metabolism > Carbon metabolism

Sub-categories: Pentose phosphate pathway; Overflow metabolism; Glycolysis; Gluconeogenesis; TCA cycle
